Members of one enzyme class:

- amino-acid N-acetyltransferase. L-glutamate + acetyl-CoA = N-acetyl-L-glutamate + CoA + H(+)
- imidazole N-acetyltransferase. 1H-imidazole + acetyl-CoA = N-acetylimidazole + CoA
- glucosamine N-acetyltransferase. D-glucosamine + acetyl-CoA = N-acetyl-D-glucosamine + CoA + H(+)
- glucosamine-phosphate N-acetyltransferase. D-glucosamine 6-phosphate + acetyl-CoA = N-acetyl-D-glucosamine 6-phosphate + CoA + H(+)
- arylamine N-acetyltransferase. an arylamine + acetyl-CoA = an N-acetylarylamine + CoA
- choline O-acetyltransferase. choline + acetyl-CoA = acetylcholine + CoA
- carnitine O-acetyltransferase. (R)-carnitine + acetyl-CoA = O-acetyl-(R)-carnitine + CoA
- phosphate acetyltransferase. acetyl-CoA + phosphate = acetyl phosphate + CoA
- acetyl-CoA C-acetyltransferase. 2 acetyl-CoA = acetoacetyl-CoA + CoA
- hydrogen-sulfide S-acetyltransferase. hydrogen sulfide + acetyl-CoA = thioacetate + CoA
- thioethanolamine S-acetyltransferase. cysteamine + acetyl-CoA = S-acetylcysteamine + CoA
- dihydrolipoyllysine-residue acetyltransferase. N(6)-[(R)-dihydrolipoyl]-L-lysyl-[protein] + acetyl-CoA = N(6)-[(R)-S(8)-acetyldihydrolipoyl]-L-lysyl-[protein] + CoA
- glycine N-acyltransferase. an acyl-CoA + glycine = an N-acylglycine + CoA + H(+)
- glutamine N-phenylacetyltransferase. phenylacetyl-CoA + L-glutamine = N(2)-phenylacetyl-L-glutamine + CoA + H(+)
- glycerol-3-phosphate 1-O-acyltransferase. sn-glycerol 3-phosphate + an acyl-CoA = a 1-acyl-sn-glycero-3-phosphate + CoA
- acetyl-CoA C-acyltransferase. an acyl-CoA + acetyl-CoA = a 3-oxoacyl-CoA + CoA
- aspartate N-acetyltransferase. L-aspartate + acetyl-CoA = N-acetyl-L-aspartate + CoA + H(+)
- galactoside O-acetyltransferase. a beta-D-galactoside + acetyl-CoA = a 6-acetyl-beta-D-galactoside + CoA
- phosphate butyryltransferase. butanoyl-CoA + phosphate = butanoyl phosphate + CoA
- diacylglycerol O-acyltransferase. an acyl-CoA + a 1,2-diacyl-sn-glycerol = a triacyl-sn-glycerol + CoA
- carnitine O-palmitoyltransferase. (R)-carnitine + hexadecanoyl-CoA = O-hexadecanoyl-(R)-carnitine + CoA
- 2-acylglycerol O-acyltransferase. a 2-acylglycerol + an acyl-CoA = a 1,2-diacylglycerol + CoA
- 1-acylglycerophosphocholine O-acyltransferase. a 1-acyl-sn-glycero-3-phosphocholine + an acyl-CoA = a 1,2-diacyl-sn-glycero-3-phosphocholine + CoA
- sphingosine N-acyltransferase. sphing-4-enine + a fatty acyl-CoA = an N-acylsphing-4-enine + CoA + H(+)
- plasmalogen synthase. a 1-O-(1Z-alkenyl)-sn-glycero-3-phosphocholine + an acyl-CoA = a 1-O-(1Z-alkenyl)-2-acyl-sn-glycero-3-phosphocholine + CoA
- sterol O-acyltransferase. a sterol + a long-chain fatty acyl-CoA = a long-chain 3-hydroxysterol ester + CoA
- cortisol O-acetyltransferase. cortisol + acetyl-CoA = cortisol 21-acetate + CoA
- chloramphenicol O-acetyltransferase. chloramphenicol + acetyl-CoA = chloramphenicol 3-acetate + CoA
- glycine C-acetyltransferase. glycine + acetyl-CoA = (2S)-2-amino-3-oxobutanoate + CoA
- serine O-acetyltransferase. L-serine + acetyl-CoA = O-acetyl-L-serine + CoA
- homoserine O-acetyltransferase. L-homoserine + acetyl-CoA = O-acetyl-L-homoserine + CoA
- lysine N-acetyltransferase. acetyl phosphate + L-lysine = N(6)-acetyl-L-lysine + phosphate + H(+)
- histidine N-acetyltransferase. L-histidine + acetyl-CoA = N(alpha)-acetyl-L-histidine + CoA + H(+)
- D-tryptophan N-acetyltransferase. D-tryptophan + acetyl-CoA = N-acetyl-D-tryptophan + CoA + H(+)
- glutamate N-acetyltransferase. N(2)-acetyl-L-ornithine + L-glutamate = N-acetyl-L-glutamate + L-ornithine
- D-amino-acid N-acetyltransferase. a D-alpha-amino acid + acetyl-CoA = an N-acetyl-D-amino acid + CoA + H(+)
- 5-aminolevulinate synthase. succinyl-CoA + glycine + H(+) = 5-aminolevulinate + CO2 + CoA
- [acyl-carrier-protein] S-acetyltransferase. holo-[ACP] + acetyl-CoA = acetyl-[ACP] + CoA
- [acyl-carrier-protein] S-malonyltransferase. holo-[ACP] + malonyl-CoA = malonyl-[ACP] + CoA
- acyl-[acyl-carrier-protein]--phospholipid O-acyltransferase. a 2-acyl-sn-glycero-3-phosphoethanolamine + a fatty acyl-[ACP] = a 1,2-diacyl-sn-glycero-3-phosphoethanolamine + holo-[ACP]
- beta-ketoacyl-[acyl-carrier-protein] synthase I. a fatty acyl-[ACP] + malonyl-[ACP] + H(+) = a 3-oxoacyl-[ACP] + holo-[ACP] + CO2
- glycerone-phosphate O-acyltransferase. dihydroxyacetone phosphate + an acyl-CoA = a 1-acylglycerone 3-phosphate + CoA
- phosphatidylcholine--sterol O-acyltransferase. a sterol + a 1,2-diacyl-sn-glycero-3-phosphocholine = a sterol ester + a 1-acyl-sn-glycero-3-phosphocholine
- N-acetylneuraminate 4-O-acetyltransferase. N-acetylneuraminate + acetyl-CoA = N-acetyl-4-O-acetylneuraminate + CoA
- N-acetylneuraminate 9-O-acetyltransferase. CMP-N-acetyl-beta-neuraminate + acetyl-CoA = CMP-N-acetyl-9-O-acetyl-beta-neuraminate + CoA
- homoserine O-succinyltransferase. L-homoserine + succinyl-CoA = O-succinyl-L-homoserine + CoA
- 8-amino-7-oxononanoate synthase. 6-carboxyhexanoyl-[ACP] + L-alanine + H(+) = (8S)-8-amino-7-oxononanoate + holo-[ACP] + CO2
- histone acetyltransferase. L-lysyl-[protein] + acetyl-CoA = N(6)-acetyl-L-lysyl-[protein] + CoA + H(+)
- deacetyl-[citrate-(pro-3S)-lyase] S-acetyltransferase. S-acetylphosphopantotheine + holo-[citrate lyase ACP] = acetyl-[citrate lyase ACP] + (R)-4'-phosphopantetheine
- serine C-palmitoyltransferase. L-serine + hexadecanoyl-CoA + H(+) = 3-oxosphinganine + CO2 + CoA
- 1-acylglycerol-3-phosphate O-acyltransferase. a 1-acyl-sn-glycero-3-phosphate + an acyl-CoA = a 1,2-diacyl-sn-glycero-3-phosphate + CoA
- 2-acylglycerol-3-phosphate O-acyltransferase. a 2-acyl-sn-glycerol 3-phosphate + an acyl-CoA = a 1,2-diacyl-sn-glycero-3-phosphate + CoA
- phenylalanine N-acetyltransferase. L-phenylalanine + acetyl-CoA = N-acetyl-L-phenylalanine + CoA + H(+)
- formate C-acetyltransferase. formate + acetyl-CoA = pyruvate + CoA
- Transferred entry: 2.3.1.82 (aminoglycoside 6'-N-acetyltransferase)
- aromatic-hydroxylamine O-acetyltransferase. N-hydroxy-4-acetylaminobiphenyl = N-acetoxy-4-aminobiphenyl
- diamine N-acetyltransferase. an alkane-alpha,omega-diamine + acetyl-CoA = an N-acetylalkane-alpha,omega-diamine + CoA + H(+)
- 2,3-diaminopropionate N-oxalyltransferase. (S)-2,3-diaminopropanoate + oxalyl-CoA = N(3)-oxalyl-L-2,3-diaminopropanoate + CoA
- gentamicin 2'-N-acetyltransferase. gentamicin C1a + acetyl-CoA = N(2')-acetylgentamicin C1a + CoA + H(+)
- gentamicin 3-N-acetyltransferase. gentamicin C + acetyl-CoA = N(3)-acetylgentamycin C + CoA + H(+)
- dihydrolipoyllysine-residue succinyltransferase. N(6)-[(R)-dihydrolipoyl]-L-lysyl-[protein] + succinyl-CoA = N(6)-[(R)-S(8)-succinyldihydrolipoyl]-L-lysyl-[protein] + CoA
- 2-acylglycerophosphocholine O-acyltransferase. a 2-acyl-sn-glycero-3-phosphocholine + an acyl-CoA = a 1,2-diacyl-sn-glycero-3-phosphocholine + CoA
- 1-alkylglycerophosphocholine O-acyltransferase. a 1-O-alkyl-sn-glycero-3-phosphocholine + an acyl-CoA = a 1-O-alkyl-2-acyl-sn-glycero-3-phosphocholine + CoA
- agmatine N(4)-coumaroyltransferase. 4-coumaroyl-CoA + agmatine = N-(4-guanidinobutyl)-4-hydroxycinnamamide + CoA + H(+)
- bile acid-CoA:amino acid N-acyltransferase. choloyl-CoA + glycine = glycocholate + CoA + H(+)
- leucine N-acetyltransferase. L-leucine + acetyl-CoA = N-acetyl-L-leucine + CoA + H(+)
- 1-alkylglycerophosphocholine O-acetyltransferase. a 1-O-alkyl-sn-glycero-3-phosphocholine + acetyl-CoA = a 1-O-alkyl-2-acetyl-sn-glycero-3-phosphocholine + CoA
- glutamine N-acyltransferase. an acyl-CoA + L-glutamine = an N(2)-acyl-L-glutamine + CoA + H(+)
- monoterpenol O-acetyltransferase. acetyl-CoA + a monoterpenol = CoA + a monoterpenol acetate ester
- Deleted entry
- glycine N-benzoyltransferase. benzoyl-CoA + glycine = N-benzoylglycine + CoA + H(+)
- indoleacetylglucose--inositol O-acyltransferase. 1-O-(indol-3-ylacetyl)-beta-D-glucose + myo-inositol = indole-3-acetyl-1D-myo-inositol + D-glucose
- diacylglycerol--sterol O-acyltransferase. a sterol + a 1,2-diacyl-sn-glycerol = a sterol ester + a 1-acyl-sn-glycerol
- chalcone synthase. (E)-4-coumaroyl-CoA + 3 malonyl-CoA + 3 H(+) = 2',4,4',6'-tetrahydroxychalcone + 3 CO2 + 4 CoA
- long-chain-alcohol O-fatty-acyltransferase. a long chain fatty alcohol + a fatty acyl-CoA = a long-chain alcohol wax ester + CoA
- retinol O-fatty-acyltransferase. all-trans-retinol + an acyl-CoA = an all-trans-retinyl ester + CoA
- triacylglycerol--sterol O-acyltransferase. a 3beta-hydroxysteroid + a triacylglycerol = a 3beta-hydroxysteroid ester + a diacylglycerol
- heparan-alpha-glucosaminide N-acetyltransferase. alpha-D-glucosaminyl-[heparan sulfate](n) + acetyl-CoA = N-acetyl-alpha-D-glucosaminyl-[heparan sulfate](n) + CoA + H(+)
- maltose O-acetyltransferase. D-maltose + acetyl-CoA = 1-O-acetylmaltose + CoA
- cysteine-S-conjugate N-acetyltransferase. an S-substituted L-cysteine + acetyl-CoA = an N-acetyl-L-cysteine-S-conjugate + CoA + H(+)
- aminoglycoside N(3)-acetyltransferase. a 2-deoxystreptamine antibiotic + acetyl-CoA = an N(3)-acetyl-2-deoxystreptamine antibiotic + CoA + H(+)
- aminoglycoside 6'-N-acetyltransferase. kanamycin B + acetyl-CoA = N(6')-acetylkanamycin B + CoA + H(+)
- phosphatidylcholine--dolichol O-acyltransferase. a di-trans,poly-cis-dolichol + a 1,2-diacyl-sn-glycero-3-phosphocholine = an acyl-di-trans,poly-cis-dolichol + a 1-acyl-sn-glycero-3-phosphocholine
- alcohol O-acetyltransferase. an aliphatic alcohol + acetyl-CoA = an acetyl ester + CoA
- fatty-acid synthase system. acetyl-CoA + n malonyl-CoA + 2n NADPH + 2n H(+) = a long-chain fatty acid + (n+1) CoA + n CO2 + 2n NADP(+)
- fatty-acyl-CoA synthase system. acetyl-CoA + n malonyl-CoA + 2n NADPH + 4n H(+) = a long-chain-acyl-CoA + n CoA + n CO2 + 2n NADP(+)
- aralkylamine N-acetyltransferase. a 2-arylethylamine + acetyl-CoA = an N-acetyl-2-arylethylamine + CoA + H(+)
- Transferred entry: 2.3.1.254 (N-terminal methionine N(alpha)-acetyltransferase NatB), 2.3.1.255 (N-terminal amino-acid N(alpha)-acetyltransferase NatA), 2.3.1.256 (N-terminal methionine N(alpha)-acetyltransferase NatC), 2.3.1.257 (N-terminal L-serine N(alpha)-acetyltransferase NatD), 2.3.1.258 (N-terminal methionine N(alpha)-acetyltransferase NatE) and 2.3.1.259 (N-terminal methionine N(alpha)-acetyltransferase NatF)
- tetrahydrodipicolinate N-acetyltransferase. (S)-2,3,4,5-tetrahydrodipicolinate + acetyl-CoA + H2O = L-2-acetamido-6-oxoheptanedioate + CoA
- beta-glucogallin O-galloyltransferase. 2 1-O-galloyl-beta-D-glucose = 1,6-bis-O-galloyl-beta-D-glucose + D-glucose
- sinapoylglucose--choline O-sinapoyltransferase. 1-O-(trans-sinapoyl)-beta-D-glucose + choline = O-sinapoylcholine + D-glucose
- sinapoylglucose--malate O-sinapoyltransferase. 1-O-(trans-sinapoyl)-beta-D-glucose + (S)-malate = sinapoyl (S)-malate + D-glucose
- 13-hydroxylupanine O-tigloyltransferase. 13-hydroxylupanine + (2E)-2-methylbut-2-enoyl-CoA = 13-(2-methylcrotonoyloxy)lupanine + CoA
- 6-deoxyerythronolide-B synthase. 6 (S)-methylmalonyl-CoA + propanoyl-CoA + 6 NADPH + 12 H(+) = 6-deoxyerythronolide B + 6 CO2 + 6 NADP(+) + 7 CoA + H2O
- trihydroxystilbene synthase. 4-coumaroyl-CoA + 3 malonyl-CoA + 3 H(+) = trans-resveratrol + 4 CO2 + 4 CoA
- Deleted entry
- glycylpeptide N-tetradecanoyltransferase. N-terminal glycyl-[protein] + tetradecanoyl-CoA = N-tetradecanoylglycyl-[protein] + CoA + H(+)
- chlorogenate--glucarate O-hydroxycinnamoyltransferase. chlorogenate + D-glucarate = 2-O-caffeoylglucarate + L-quinate
- quinate O-hydroxycinnamoyltransferase. L-quinate + (E)-feruloyl-CoA = 4-O-feruloyl-D-quinate + CoA
- [myelin-proteolipid] O-palmitoyltransferase. L-cysteinyl-[myelin proteolipid protein] + hexadecanoyl-CoA = S-hexadecanoyl-L-cysteinyl-[myelin proteolipid protein] + CoA
- formylmethanofuran--tetrahydromethanopterin N-formyltransferase. N-formylmethanofuran + 5,6,7,8-tetrahydromethanopterin + H(+) = N(5)-formyl-5,6,7,8-tetrahydromethanopterin + methanofuran
- N(6)-hydroxylysine O-acetyltransferase. N(6)-hydroxy-L-lysine + acetyl-CoA = N(6)-acetyl-N(6)-hydroxy-L-lysine + CoA
- sinapoylglucose--sinapoylglucose O-sinapoyltransferase. 2 1-O-(trans-sinapoyl)-beta-D-glucose = 1,2-di-O-sinapoyl beta-D-glucose + D-glucose
- Transferred entry: 2.3.1.25 (plasmalogen synthase)
- alkylglycerophosphate 2-O-acetyltransferase. a 1-O-alkyl-sn-glycero-3-phosphate + acetyl-CoA = a 1-O-alkyl-2-acetyl-sn-glycerol 3-phosphate + CoA
- tartronate O-hydroxycinnamoyltransferase. hydroxymalonate + (E)-sinapoyl-CoA = (E)-sinapoyltartronate + CoA
- deacetylvindoline O-acetyltransferase. 4-O-deacetylvindoline + acetyl-CoA = vindoline + CoA
- alpha-tubulin N-acetyltransferase. L-lysyl-[alpha-tubulin] + acetyl-CoA = N(6)-acetyl-L-lysyl-[alpha-tubulin] + CoA + H(+)
- arginine N-succinyltransferase. succinyl-CoA + L-arginine = N(2)-succinyl-L-arginine + CoA + H(+)
- tyramine N-feruloyltransferase. (E)-feruloyl-CoA + tyramine = N-[(E)-feruloyl]tyramine + CoA + H(+)
- mycocerosate synthase. (1) a long-chain fatty acyl-[mycocerosate synthase] + 3 (R)-methylmalonyl-CoA + 6 NADPH + 9 H(+) = trimethylated-mycocerosoyl-[mycocerosate synthase] + 3 CO2 + 6 NADP(+) + 3 CoA + 3 H2O. (2) a long-chain fatty acyl-[mycocerosate synthase] + 4 (R)-methylmalonyl-CoA + 8 NADPH + 12 H(+) = tetramethylated-mycocerosoyl-[mycocerosate synthase] + 4 CO2 + 8 NADP(+) + 4 CoA + 4 H2O
- D-tryptophan N-malonyltransferase. D-tryptophan + malonyl-CoA = N(2)-malonyl-D-tryptophan + CoA + H(+)
- anthranilate N-malonyltransferase. anthranilate + malonyl-CoA = N-malonylanthranilate + CoA
- 3,4-dichloroaniline N-malonyltransferase. 3,4-dichloroaniline + malonyl-CoA = N-(3,4-dichlorophenyl)malonamate + CoA
- isoflavone-7-O-beta-glucoside 6''-O-malonyltransferase. biochanin A 7-O-beta-D-glucoside + malonyl-CoA = biochanin A 7-O-beta-D-glucoside 6''-O-malonate + CoA
- flavonol-3-O-beta-glucoside O-malonyltransferase. a flavonol 3-O-beta-D-glucoside + malonyl-CoA = a flavonol 3-O-(6-O-malonyl-beta-D-glucoside) + CoA
- 2,3,4,5-tetrahydropyridine-2,6-dicarboxylate N-succinyltransferase. (S)-2,3,4,5-tetrahydrodipicolinate + succinyl-CoA + H2O = (S)-2-succinylamino-6-oxoheptanedioate + CoA
- N-hydroxyarylamine O-acetyltransferase. an N-hydroxyarylamine + acetyl-CoA = an N-acetoxyarylamine + CoA
- Transferred entry: 1.1.1.330 (very-long-chain 3-oxoacyl-CoA reductase), 1.3.1.93 (very-long-chain enoyl-CoA reductase), 2.3.1.199 (very-long-chain 3-oxoacyl-CoA synthase) and 4.2.1.134 (very-long-chain (3R)-3-hydroxyacyl-CoA dehydratase)
- Deleted entry
- 1-alkenylglycerophosphoethanolamine O-acyltransferase. a 1-O-(1Z-alkenyl)-sn-glycero-3-phosphoethanolamine + an acyl-CoA = a 1-O-(1Z-alkenyl)-2-acyl-sn-glycero-3-phosphoethanolamine + CoA
- trehalose O-mycolyltransferase. 2 alpha,alpha'-trehalose 6-mycolate = alpha,alpha'-trehalose 6,6'-bismycolate + alpha,alpha-trehalose
- dolichol O-acyltransferase. a di-trans,poly-cis-dolichol + hexadecanoyl-CoA = a di-trans,poly-cis-dolichyl hexadecanoate + CoA
- Deleted entry
- 1-alkyl-2-acetylglycerol O-acyltransferase. a 1-O-alkyl-2-acetyl-sn-glycerol + an acyl-CoA = a 1-O-alkyl-2-acetyl-3-acyl-sn-glycerol + CoA
- isocitrate O-dihydroxycinnamoyltransferase. D-threo-isocitrate + (E)-caffeoyl-CoA = 2-[(E)-caffeoyl]-D-threo-isocitrate(3-) + CoA
- ornithine N-benzoyltransferase. 2 benzoyl-CoA + L-ornithine = N(2),N(5)-dibenzoyl-L-ornithine + 2 CoA + 2 H(+)
- Transferred entry: 2.3.1.266 ([ribosomal protein bS18]-alanine N-acetyltransferase) and 2.3.1.267 ([ribosomal protein uS5]-alanine N-acetyltransferase)
- acyl-[acyl-carrier-protein]--UDP-N-acetylglucosamine O-acyltransferase. a (3R)-hydroxyacyl-[ACP] + UDP-N-acetyl-alpha-D-glucosamine = a UDP-3-O-[(3R)-3-hydroxyacyl]-N-acetyl-alpha-D-glucosamine + holo-[ACP]
- galactarate O-hydroxycinnamoyltransferase. galactarate + (E)-feruloyl-CoA = 2-O-[(E)-feruloyl]-D-galactarate + CoA
- glucarate O-hydroxycinnamoyltransferase. D-glucarate + (E)-sinapoyl-CoA = 2-O-[(E)-sinapoyl]-D-glucarate + CoA
- glucarolactone O-hydroxycinnamoyltransferase. (E)-sinapoyl-CoA + D-glucono-1,5-lactone = 6-O-[(E)-sinapoyl]-D-glucono-1,5-lactone + CoA
- shikimate O-hydroxycinnamoyltransferase. shikimate + 4-coumaroyl-CoA = trans-4-coumaroylshikimate + CoA
- galactolipid O-acyltransferase. 2 mono-beta-D-galactosyldiacylglycerol = acylmono-beta-D-galactosyldiacylglycerol + mono-beta-D-galactosylacylglycerol
- phosphatidylcholine--retinol O-acyltransferase. all-trans-retinol--[retinol-binding protein] + a 1,2-diacyl-sn-glycero-3-phosphocholine = apo--[retinol-binding protein] + an all-trans-retinyl ester + a 2-acyl-sn-glycero-3-phosphocholine
- polysialic-acid O-acetyltransferase. (1) [N-acetyl-alpha-D-neuraminosyl-(2->8)](n) + n acetyl-CoA = [O(7),N-diacetyl-alpha-D-neuraminosyl-(2->8)](n) + n CoA. (2) [N-acetyl-alpha-D-neuraminosyl-(2->8)](n) + n acetyl-CoA = [N,O(9)-diacetyl-alpha-D-neuraminosyl-(2->8)](n) + n CoA
- carnitine O-octanoyltransferase. octanoyl-CoA + (R)-carnitine = O-octanoyl-(R)-carnitine + CoA
- putrescine N-hydroxycinnamoyltransferase. (E)-caffeoyl-CoA + putrescine = N-caffeoylputrescine + CoA + H(+)
- ecdysone O-acyltransferase. ecdysone + hexadecanoyl-CoA = ecdysone hexadecanoate + CoA
- rosmarinate synthase. (2R)-3-(3,4-dihydroxyphenyl)lactate + (E)-caffeoyl-CoA = (R)-rosmarinate + CoA
- galactosylacylglycerol O-acyltransferase. a 2-acyl-3-O-(beta-D-galactosyl)-sn-glycerol + a fatty acyl-[ACP] = a 1,2-diacyl-3-O-(beta-D-galactosyl)-sn-glycerol + holo-[ACP]
- glycoprotein O-fatty-acyltransferase. palmitoyl-CoA + mucus glycoprotein = CoA + O-palmitoylglycoprotein
- beta-glucogallin--tetrakisgalloylglucose O-galloyltransferase. 1,2,3,6-tetrakis-O-galloyl-beta-D-glucose + 1-O-galloyl-beta-D-glucose = 1,2,3,4,6-pentakis-O-galloyl-beta-D-glucose + D-glucose + H(+)
- anthranilate N-benzoyltransferase. anthranilate + benzoyl-CoA = N-benzoylanthranilate + CoA
- piperidine N-piperoyltransferase. piperidine + (E,E)-piperoyl-CoA = piperine + CoA + H(+)
- pinosylvin synthase. (E)-cinnamoyl-CoA + 3 malonyl-CoA + 3 H(+) = (E)-pinosylvin + 4 CO2 + 4 CoA
- glycerophospholipid arachidonoyl-transferase (CoA-independent). a 1-alkyl-2-(5Z,8Z,11Z,14Z)-eicosatetraenoyl-sn-glycero-3-phosphocholine + a 1-O-alkyl-sn-glycero-3-phosphoethanolamine = a 1-O-alkyl-2-(5Z,8Z,11Z,14Z)-eicosatetraenoyl-sn-glycero-3-phosphoethanolamine + a 1-O-alkyl-sn-glycero-3-phosphocholine
- glycerophospholipid acyltransferase (CoA-dependent). a 1-O-alkyl-sn-glycero-3-phosphoethanolamine + a 1-O-alkyl-2-acyl-sn-glycero-3-phosphocholine = a 1-O-alkyl-2-acyl-sn-glycero-3-phosphoethanolamine + a 1-O-alkyl-sn-glycero-3-phosphocholine
- platelet-activating factor acetyltransferase. a 1-organyl-2-lyso-sn-glycero-3-phospholipid + a 1-O-alkyl-2-acetyl-sn-glycero-3-phosphocholine = a 1-organyl-2-acetyl-sn-glycero-3-phospholipid + a 1-O-alkyl-sn-glycero-3-phosphocholine
- salutaridinol 7-O-acetyltransferase. (7S)-salutaridinol + acetyl-CoA = (7S)-O-acetylsalutaridinol + CoA
- 2,3',4,6-tetrahydroxybenzophenone synthase. 3-hydroxybenzoyl-CoA + 3 malonyl-CoA + 2 H(+) = 2,3',4,6-tetrahydroxybenzophenone + 3 CO2 + 4 CoA
- alcohol O-cinnamoyltransferase. 1-O-(trans-cinnamoyl)-beta-D-glucose + an alcohol = an alkyl cinnamate + beta-D-glucose
- anthocyanin 5-(6'''-hydroxycinnamoyltransferase). an anthocyanidin 3,5-di-O-beta-D-glucoside + (E)-4-coumaroyl-CoA = an anthocyanidin 3-O-beta-D-glucoside 5-O-beta-D-[(6-O-(E)-4-coumaroyl)glucoside] + CoA
- Transferred entry: 2.3.1.176 (propanoyl-CoA C-acyltransferase)
- acetyl-CoA C-myristoyltransferase. tetradecanoyl-CoA + acetyl-CoA = 3-oxohexadecanoyl-CoA + CoA
- phloroisovalerophenone synthase. (1) 3-methylbutanoyl-CoA + 3 malonyl-CoA + 3 H(+) = phlorisovalerophenone + 3 CO2 + 4 CoA. (2) 2-methylpropanoyl-CoA + 3 malonyl-CoA + 3 H(+) = phlorisobutanophenone + 3 CO2 + 4 CoA
- glucosamine-1-phosphate N-acetyltransferase. alpha-D-glucosamine 1-phosphate + acetyl-CoA = N-acetyl-alpha-D-glucosamine 1-phosphate + CoA + H(+)
- phospholipid:diacylglycerol acyltransferase. a glycerophospholipid + a 1,2-diacyl-sn-glycerol = a monoacylglycerophospholipid + a triacyl-sn-glycerol
- acridone synthase. N-methylanthraniloyl-CoA + 3 malonyl-CoA + 3 H(+) = 1,3-dihydroxy-N-methylacridone + 3 CO2 + 4 CoA + H2O
- vinorine synthase. 16-epivellosimine + acetyl-CoA = vinorine + CoA
- lovastatin nonaketide synthase. holo-[lovastatin nonaketide synthase] + 9 malonyl-CoA + S-adenosyl-L-methionine + 11 NADPH + 19 H(+) = dihydromonacolin L-[lovastatin nonaketide synthase] + S-adenosyl-L-homocysteine + 9 CO2 + 11 NADP(+) + 9 CoA + 6 H2O
- taxadien-5alpha-ol O-acetyltransferase. taxa-4(20),11-dien-5alpha-ol + acetyl-CoA = taxa-4(20),11-dien-5alpha-yl acetate + CoA
- 10-hydroxytaxane O-acetyltransferase. 10-deacetyltaxuyunnanin C + acetyl-CoA = taxuyunnanin C + CoA
- isopenicillin-N N-acyltransferase. isopenicillin N + phenylacetyl-CoA + H2O = penicillin G + L-2-aminoadipate + CoA + H(+)
- 6-methylsalicylic acid synthase. 3 malonyl-CoA + acetyl-CoA + NADPH + 3 H(+) = 6-methylsalicylate + 3 CO2 + NADP(+) + 4 CoA + H2O
- 2alpha-hydroxytaxane 2-O-benzoyltransferase. 10-deacetyl-2-debenzoylbaccatin III + benzoyl-CoA = 10-deacetylbaccatin III + CoA
- 10-deacetylbaccatin III 10-O-acetyltransferase. 10-deacetylbaccatin III + acetyl-CoA = baccatin III + CoA
- dihydrolipoyllysine-residue (2-methylpropanoyl)transferase. N(6)-[(R)-dihydrolipoyl]-L-lysyl-[protein] + 2-methylpropanoyl-CoA = N(6)-[(R)-S(8)-2-methylpropanoyldihydrolipoyl]-L-lysyl-[protein] + CoA
- CO-methylating acetyl-CoA synthase. Co(I)-[corrinoid Fe-S protein] + acetyl-CoA + H(+) = methyl-Co(III)-[corrinoid Fe-S protein] + CO + CoA
- 6'-deoxychalcone synthase. 4-coumaroyl-CoA + 3 malonyl-CoA + NADPH + 4 H(+) = isoliquiritigenin + 3 CO2 + NADP(+) + 4 CoA + H2O
- anthocyanin 6''-O-malonyltransferase. an anthocyanidin 3-O-beta-D-glucoside + malonyl-CoA = an anthocyanidin 3-O-(6-O-malonyl-beta-D-glucoside) + CoA
- anthocyanin 5-O-glucoside 6'''-O-malonyltransferase. pelargonidin 3-O-(6-O-[(E)-caffeoyl]-beta-D-glucoside) 5-O-beta-D-glucoside + malonyl-CoA = 4'''-demalonylsalvianin + CoA
- flavonol-3-O-triglucoside O-coumaroyltransferase. a flavonol 3-O-beta-D-glucosyl-(1->2)-beta-D-glucosyl-(1->2)-beta-D-glucoside + 4-coumaroyl-CoA = a flavonol 3-O-[6-(4-coumaroyl)-beta-D-glucosyl-(1->2)-beta-D-glucosyl-(1->2)-beta-D-glucoside] + CoA
- 3-oxoadipyl-CoA thiolase. succinyl-CoA + acetyl-CoA = 3-oxoadipyl-CoA + CoA
- deacetylcephalosporin-C acetyltransferase. deacetylcephalosporin C + acetyl-CoA = cephalosporin C + CoA
- propanoyl-CoA C-acyltransferase. choloyl-CoA + propanoyl-CoA = 3alpha,7alpha,12alpha-trihydroxy-24-oxo-5beta-cholestan-26-oyl-CoA + CoA
- 3,5-dihydroxybiphenyl synthase. benzoyl-CoA + 3 malonyl-CoA + 3 H(+) = biphenyl-3,5-diol + 4 CO2 + 4 CoA
- diaminobutyrate acetyltransferase. L-2,4-diaminobutanoate + acetyl-CoA = (2S)-4-acetamido-2-aminobutanoate + CoA + H(+)
- beta-ketoacyl-[acyl-carrier-protein] synthase II. (9Z)-hexadecenoyl-[ACP] + malonyl-[ACP] + H(+) = 3-oxo-(11Z)-octadecenoyl-[ACP] + holo-[ACP] + CO2
- beta-ketoacyl-[acyl-carrier-protein] synthase III. malonyl-[ACP] + acetyl-CoA + H(+) = 3-oxobutanoyl-[ACP] + CO2 + CoA
- lipoyl(octanoyl) transferase. octanoyl-[ACP] + L-lysyl-[protein] = N(6)-octanoyl-L-lysyl-[protein] + holo-[ACP] + H(+)
- Transferred entry: 2.3.3.21 ((R)-citramalate synthase)
- phosphinothricin acetyltransferase. L-phosphinothricin + acetyl-CoA = N-acetyl-L-phosphinothricin + CoA + H(+)
- acyl-homoserine-lactone synthase. a fatty acyl-[ACP] + S-adenosyl-L-methionine = an N-acyl-L-homoserine lactone + S-methyl-5'-thioadenosine + holo-[ACP] + H(+)
- tropine acyltransferase. tropine + an acyl-CoA = an O-acyltropine + CoA + H(+)
- pseudotropine acyltransferase. pseudotropine + an acyl-CoA = an O-acylpseudotropine + CoA + H(+)
- acetyl-S-ACP:malonate ACP transferase. acetyl-[ACP] + malonate = malonyl-[ACP] + acetate
- omega-hydroxypalmitate O-feruloyl transferase. 16-hydroxyhexadecanoate + (E)-feruloyl-CoA = 16-feruloyloxyhexadecanoate + CoA
- mycothiol synthase. 1D-myo-inositol 2-(L-cysteinylamino)-2-deoxy-alpha-D-glucopyranoside + acetyl-CoA = mycothiol + CoA + H(+)
- acetoin dehydrogenase system. acetoin + NAD(+) + CoA = acetaldehyde + acetyl-CoA + NADH + H(+)
- UDP-3-O-(3-hydroxymyristoyl)glucosamine N-acyltransferase. a UDP-3-O-[(3R)-3-hydroxyacyl]-alpha-D-glucosamine + a (3R)-hydroxyacyl-[ACP] = a UDP-2-N,3-O-bis[(3R)-3-hydroxyacyl]-alpha-D-glucosamine + holo-[ACP] + H(+)
- glycine N-phenylacetyltransferase. phenylacetyl-CoA + glycine = phenylacetylglycine + CoA + H(+)
- tRNA(Met) cytidine acetyltransferase. cytidine(34) in elongator tRNA(Met) + acetyl-CoA + ATP + H2O = N(4)-acetylcytidine(34) in elongator tRNA(Met) + ADP + phosphate + CoA + H(+)
- acetoacetyl-CoA synthase. malonyl-CoA + acetyl-CoA + H(+) = acetoacetyl-CoA + CO2 + CoA
- (Z)-3-hexen-1-ol acetyltransferase. (3Z)-hex-3-en-1-ol + acetyl-CoA = (3Z)-hex-3-en-1-yl acetate + CoA
- benzyl alcohol O-benzoyltransferase. benzyl alcohol + benzoyl-CoA = benzyl benzoate + CoA
- dTDP-3-amino-3,6-dideoxy-alpha-D-galactopyranose 3-N-acetyltransferase. dTDP-3-amino-3,6-dideoxy-alpha-D-galactopyranose + acetyl-CoA = dTDP-3-acetamido-3,6-dideoxy-alpha-D-galactopyranose + CoA + H(+)
- glycerol-3-phosphate 2-O-acyltransferase. sn-glycerol 3-phosphate + an acyl-CoA = a 2-acyl-sn-glycerol 3-phosphate + CoA
- very-long-chain 3-oxoacyl-CoA synthase. a very-long-chain acyl-CoA + malonyl-CoA + H(+) = a very-long-chain 3-oxoacyl-CoA + CO2 + CoA
- lipoyl amidotransferase. N(6)-[(R)-lipoyl]-L-lysyl-[glycine-cleavage complex H protein] + L-lysyl-[lipoyl-carrier protein] = L-lysyl-[glycine-cleavage complex H protein] + N(6)-[(R)-lipoyl]-L-lysyl-[lipoyl-carrier protein]
- UDP-2-acetamido-3-amino-2,3-dideoxy-glucuronate N-acetyltransferase. UDP-2-acetamido-3-amino-2,3-dideoxy-alpha-D-glucuronate + acetyl-CoA = UDP-2,3-diacetamido-2,3-dideoxy-alpha-D-glucuronate + CoA + H(+)
- UDP-4-amino-4,6-dideoxy-N-acetyl-beta-L-altrosamine N-acetyltransferase. UDP-4-amino-4,6-dideoxy-N-acetyl-beta-L-altrosamine + acetyl-CoA = UDP-2,4-diacetamido-2,4,6-trideoxy-beta-L-altrose + CoA + H(+)
- UDP-N-acetylbacillosamine N-acetyltransferase. UDP-N-acetylbacillosamine + acetyl-CoA = UDP-N,N'-diacetylbacillosamine + CoA + H(+)
- octanoyl-[GcvH]:protein N-octanoyltransferase. N(6)-octanoyl-L-lysyl-[glycine-cleavage complex H protein] + L-lysyl-[lipoyl-carrier protein] = N(6)-octanoyl-L-lysyl-[lipoyl-carrier protein] + L-lysyl-[glycine-cleavage complex H protein]
- fumigaclavine B O-acetyltransferase. fumigaclavine B + acetyl-CoA = fumigaclavine A + CoA
- 3,5,7-trioxododecanoyl-CoA synthase. hexanoyl-CoA + 3 malonyl-CoA + 3 H(+) = 3,5,7-trioxododecanoyl-CoA + 3 CO2 + 3 CoA
- beta-ketodecanoyl-[acyl-carrier-protein] synthase. octanoyl-CoA + malonyl-[ACP] + H(+) = 3-oxodecanoyl-[ACP] + CO2 + CoA
- 4-hydroxycoumarin synthase. 2-hydroxybenzoyl-CoA + malonyl-CoA = 4-hydroxycoumarin + CO2 + 2 CoA
- dTDP-4-amino-4,6-dideoxy-D-glucose acyltransferase. dTDP-4-amino-4,6-dideoxy-alpha-D-glucose + acetyl-CoA = dTDP-4-acetamido-4,6-dideoxy-alpha-D-glucose + CoA + H(+)

These make up enzyme class EC 2.3.1.-: Transferases > Acyltransferases > Transferring groups other than amino-acyl groups. (part 1 of 2)
